MNXR185156: (methylsulfanyl)alkanaldoxime N-monooxygenase

Reaction: (Z)-1-(glutathion-S-yl)-N-hydroxy-omega-(methylsulfanyl)heptan-1-imine + Flavin + 2 H2O = (E)-7-(methylsulfanyl)heptanal oxime + glutathione + Reduced flavin + O2
Not balanced or not checked.
Compounds:
- (Z)-1-(glutathion-S-yl)-N-hydroxy-omega-(methylsulfanyl)heptan-1-imine (MNXM10429; metacycM:CPD-12399), C18H31N4O7S2, charge -1, SMILES CSCCCCCC/C(=N/O)SC[C@H](NC(=O)CC[C@H]([NH3+])C(=O)[O-])C(=O)NCC(=O)[O-]
- Flavin (MNXM729101; seedM:cpd11630), C12H9N4O2*, charge 0, SMILES [*]N1C2=CC(C)=C(C)C=C2N=C2C(=O)NC(=O)N=C21
- H2O (WATER; mnx:WATER), H2O, charge 0, SMILES [H]O[H]
- (E)-7-(methylsulfanyl)heptanal oxime (MNXM3520; chebi:134683), C8H17NOS, charge 0, SMILES CSCCCCCC/C=N/O
- glutathione (MNXM490899; chebi:57925), C10H16N3O6S, charge -1, SMILES [NH3+][C@@H](CCC(=O)N[C@@H](CS)C(=O)NCC(=O)[O-])C(=O)[O-]
- Reduced flavin (MNXM728242; seedM:cpd21035), C12H11N4O2*, charge 0, SMILES [*]N1C2=CC(C)=C(C)C=C2NC2C(=O)NC(=O)N=C21
- O2 (MNXM735438; chebi:15379), O2, charge 0, SMILES O=O
EC numbers: 1.14.14.43 ((methylsulfanyl)alkanaldoxime N-monooxygenase)

The same reaction in each source database:
- ModelSEED rxn43445: O2 + GSH + 7-Methylthioheptanaldoxime + Reduced flavin = 2 H2O + H+ + Flavin + 7-methylthioheptylhydroximoyl-glutathione
